Infected cell with a differentiated bacteroid in an indeterminate nodule
Regulation of Symbiotic Nitrogen Fixation in Legume Root Nodules. Andrés R. Schwember, et al. Plants (Basel). 2019 Sep;8(9):333. PMC6784058, F1

Infected cell with a differentiated bacteroid in an indeterminate nodule. Nitrogenase reduces di-nitrogen (N2) into ammonia (NH3) in the inner space of the bacteroid (high pH), which is then protonated into ammonium (NH4+) in the symbiosome space (low pH). Leghemoglobin (Lb) transports O2 to the bacteroid cytochrome (Cyt) of the electron transport chain (ETC). Sucrose is downloaded in the cytoplasm, where it is transformed by glycolysis pathways (PEPC-MDH) into malate, the main source of carbon skeletons for N transport out of the nodule and reductant power for driving N2 fixation. Malate is transported by dicarboxylate transport (Dct and DctA), either placed in the peribacteroid membrane (PBM) or the bacteroid membrane. A cation channel permeable to NH4+ has been proposed as exporting NH4+ across the PBM []. NH4+ is transformed into asparagine (Asn) through the GS-GOGAT pathway using oxaloacetate (OAA) as a substrate. Asn is most likely involved in a negative feedback regulation of N2 fixation. Part of the CO2 from the tricarboxylic acid (TCA) cycle is recycled by the phosphoenolpyruvate carboxylase (PEPC). Nodule-specific cysteine-rich (NCR) peptides drive the final transformation of bacteria into a bacteroid by a recognition protein system (BacA) located in the bacteroid membrane. Figure adapted from: Fischinger [], Oldroyd et al. [], Udvardi and Poole [], and Sulieman and Tran [].
